Pathway: S-adenosyl-L-methionine biosynthesis
Organism: Synechococcus sp. (strain RCC307)

Class: Amino-acid biosynthesis

Sub-pathway: S-adenosyl-L-methionine from L-methionine
Step 1 of 1: S-adenosylmethionine synthase, gene metK (SynRCC307_0413), UniProt A5GR07, EC 2.5.1.6
  L-methionine + ATP + H2O = S-adenosyl-L-methionine + phosphate + diphosphate [RHEA:21080]
  Cofactors: Mg(2+), K(+)
  Location: Cytoplasm
  Function: Catalyzes the formation of S-adenosylmethionine (AdoMet) from methionine and ATP. The overall synthetic reaction is composed of two sequential steps, AdoMet formation and the subsequent tripolyphosphate hydrolysis which occurs prior to release of AdoMet from the enzyme.
  Evidence for the pathway: by sequence model
